Caption: DGC and bacteriocin regulation, synthesis, and secretion: a proposed molecular pathway.
Paper: Diguanylate Cyclase (DGC) Implicated in the Synthesis of Multiple Bacteriocins via the Flagellar-Type III Secretion System Produced by Pectobacterium carotovorum subsp. carotovorum. Ruchi Briam James Sersenia Lagitnay, et al. Int J Mol Sci. 2022 May;23(10):5649. PMC9144310, F5
Pathway figure: Diguanylate Cyclase (DGC) Implicated in the Synthesis of Multiple Bacteriocins via the Flagellar-Type III Secretion System Produced by Pectobacterium carotovorum subsp. carotovorum
